Pathway figure: Pictorial model of intracellular redox balance facilitated by compartmentalization of amino acid biosynthesis enzymes within optimally sized peroxisomes
Paper: Peroxisomal compartmentalization of amino acid biosynthesis reactions imposes an upper limit on compartment size. Ying Gu, et al. Nat Commun. 2023;14(NA):5544. PMC10491753, F5
Candidate Homo sapiens genes, from OCR of the figure and alias matching: GPD2, VV, GPD1

Caption: a Multiple nicotinamide adenine dinucleotide NAD+/NADH or nicotinamide adenine dinucleotide phosphate NADP + /NADPH-dependent metabolic reactions are present in the cytosol or compartmentalized within organelles, such as peroxisomes (P) and mitochondria (M). Peroxisome biogenesis consists of two pathways, de novo biogenesis from the endoplasmic reticulum (ER) or the fission of pre-existing peroxisomes mediated by Pex11. b Glycerol-3-phosphate dehydrogenase Gpd2 produces NAD+ for histidine and lysine biosynthesis in peroxisomes. c Lysine and histidine production decrease in densely packed large peroxisomes in pex11Δ cells. d Relieving competition between compartmentalized reactions restores biosynthetic capability in enlarged peroxisomes of pex11Δ cells.
